Reaction: 3 Hydroxydodecanoic 5 en acid [side 1] = 3 Hydroxydodecanoic 5 en acid [side 2]
Mass and charge balanced. Transport between compartments.
Compounds:
- 3 Hydroxydodecanoic 5 en acid (MNXM1092439; biggM:R_3hdd5ea)

The same reaction in each source database:
- BiGG: 3 Hydroxydodecanoic 5 en acid [model boundary] = 3 Hydroxydodecanoic 5 en acid [extracellular]
- BiGG: 3 Hydroxydodecanoic 5 en acid [extracellular] = 3 Hydroxydodecanoic 5 en acid [periplasm]
- BiGG: 3 Hydroxydodecanoic 5 en acid [cytosol] = 3 Hydroxydodecanoic 5 en acid [periplasm]

Names: R 3 Hydroxydodecanoic 5 en acid exchange; R 3 Hydroxy acid transport diffusion C121 extracellularperiplasm; R 3 Hydroxy acid transport diffusion C121 periplasm

Source identifiers: BiGG EX_R_3hdd5ea_e, BiGG RHA121tex, BiGG RHA121tpp
MetaNetX MNXR156643
